valine metabolism (BRENDA pathway; reactions matched in BKMS-react)

1. 2 pyruvate = 2-acetolactate + CO2
   enzyme: pyruvate decarboxylase (EC 4.1.1.1) [Arabidopsis thaliana PDC1, PDC2, PDC3, PDC4]; acetolactate synthase (EC 2.2.1.6) [Saccharomyces cerevisiae S288C ILV2; Escherichia coli K-12 ilvB, ilvG, ilvH, ilvI, ilvM, ilvN; Arabidopsis thaliana ALS; Bacillus subtilis subsp. subtilis str. 168 ilvB, ilvH, alsS]
   note: TPP-dependent enzymatic reaction (R00014+R03050); TPP-dependent enzymatic reaction (R00014+R04672); natural substrates
   ids: KEGG R00006,R00226; MetaCyc ACETOLACTSYN-RXN; SABIO-RK 6473,749; BRENDA BR37100,BS386675
2. 2-methylpropan-1-ol + NAD+ = 2-methyl-propan-1-one + NADH
   enzyme: alcohol dehydrogenase (EC 1.1.1.1) [Homo sapiens ADH1A, ADH1B, ADH1C, ADH6, ADH7, ADH5; Mus musculus Adh1, Adh7, Adh5; Saccharomyces cerevisiae S288C ADH1, ADH2, ADH3, ADH4, ADH5, SFA1; Escherichia coli K-12 yiaY, adhE, adhP, eutG, frmA; Arabidopsis thaliana ADH1, At1g22430, At1g22440, At1g32780, At1g64710, At4g22110, At5g24760, At5g42250, ADH2]; alcohol dehydrogenase (NADP+) (EC 1.1.1.2) [Homo sapiens AKR1A1, AKR7A3; Mus musculus Akr1a1; Saccharomyces cerevisiae S288C ADH6, ADH7, YPR1; Escherichia coli K-12 ahr, dkgA, dkgB, gpr, yahK, yeaE, yqhD]; cyclohexanol dehydrogenase (EC 1.1.1.245)
   note: natural substrates
   ids: MetaCyc RXN-7657; SABIO-RK 9859; BRENDA BS186845
3. L-valine + 2-oxoglutarate = 3-methyl-2-oxobutanoate + L-glutamate
   enzyme: 2-aminoadipate transaminase (EC 2.6.1.39) [Homo sapiens AADAT; Mus musculus Aadat; Saccharomyces cerevisiae S288C ARO8]; branched-chain-amino-acid transaminase (EC 2.6.1.42) [Homo sapiens BCAT1, BCAT2; Mus musculus Bcat1, Bcat2; Saccharomyces cerevisiae S288C BAT1, BAT2; Escherichia coli K-12 ilvE; Arabidopsis thaliana BCAT1, BCAT2, BCAT3, BCAT5, BCAT6; Bacillus subtilis subsp. subtilis str. 168 ilvE, ilvK]; leucine transaminase (EC 2.6.1.6); valine-pyruvate transaminase (EC 2.6.1.66) [Escherichia coli K-12 avtA]; (R)-amine:2-oxo acid transaminase (EC 2.6.1.B21)
   note: Also acts on L-isoleucine and L-leucine.; natural substrates
   ids: KEGG R01214; MetaCyc BRANCHED-CHAINAMINOTRANSFERVAL-RXN; SABIO-RK 1446; BRENDA BS356553
4. ATP + L-valine + tRNAVal = AMP + diphosphate + L-valyl-tRNAVal
   enzyme: valine-tRNA ligase (EC 6.1.1.9) [Homo sapiens VARS1, VARS2; Mus musculus Vars1, Vars2; Saccharomyces cerevisiae S288C VAS1; Escherichia coli K-12 valS; Arabidopsis thaliana TWN2, EMB2247; Bacillus subtilis subsp. subtilis str. 168 valS]
   note: natural substrates
   ids: KEGG R03665; SABIO-RK 416; BRENDA BR59
5. 2-oxoisopentanoate = CO2 + isobutanal
   enzyme: pyruvate decarboxylase (EC 4.1.1.1) [Arabidopsis thaliana PDC1, PDC2, PDC3, PDC4]; benzoylformate decarboxylase (EC 4.1.1.7); branched-chain-2-oxoacid decarboxylase (EC 4.1.1.72) [Saccharomyces cerevisiae S288C ARO10, PDC1, PDC5, PDC6, THI3]; acetolactate synthase (EC 2.2.1.6) [Saccharomyces cerevisiae S288C ILV2; Escherichia coli K-12 ilvB, ilvG, ilvH, ilvI, ilvM, ilvN; Arabidopsis thaliana ALS; Bacillus subtilis subsp. subtilis str. 168 ilvB, ilvH, alsS]
   note: natural substrates
   ids: MetaCyc RXN-7643; BRENDA BS363283
6. 2,3-dihydroxy-3-methylbutanoate = 3-methyl-2-oxobutanoate + H2O
   enzyme: dihydroxy-acid dehydratase (EC 4.2.1.9) [Saccharomyces cerevisiae S288C ILV3; Escherichia coli K-12 ilvD; Arabidopsis thaliana DHAD; Bacillus subtilis subsp. subtilis str. 168 ilvD]
   note: natural substrates
   ids: KEGG R01209; SABIO-RK 1442; BRENDA BR3406,BS402320
7. methacrylyl-CoA + H2O = 3-hydroxy-2-methylpropanoyl-CoA
   enzyme: enoyl-CoA hydratase (EC 4.2.1.17) [Homo sapiens HADHA, ECHS1, EHHADH; Mus musculus Hadha, Echs1, Ehhadh; Escherichia coli K-12 fadB, fadJ, paaF; Arabidopsis thaliana AIM1, ECHIA, At4g16800, MFP2; Bacillus subtilis subsp. subtilis str. 168 fadB]
   note: natural substrates
   ids: BRENDA BS444368
8. 3-methyl-2-oxobutanoate + CoA + NAD+ = 2-methylpropanoyl-CoA + CO2 + NADH + H+
   enzyme: pyruvate dehydrogenase system (EC 1.2.1.104); branched-chain alpha-keto acid dehydrogenase system (EC 1.2.1.25); 3-methyl-2-oxobutanoate dehydrogenase (2-methylpropanoyl-transferring) (EC 1.2.4.4) [Homo sapiens BCKDHA, BCKDHB; Mus musculus Bckdha, Bckdhb; Arabidopsis thaliana At1g21400, At5g09300, BCDH BETA1, DIN4; Bacillus subtilis subsp. subtilis str. 168 bfmBAA, bfmBAB]; [3-methyl-2-oxobutanoate dehydrogenase (acetyl-transferring)] kinase (EC 2.7.11.4) [Homo sapiens BCKDK; Mus musculus Bckdk]
   note: multi-step reaction   possibly identical to branched-chain alpha-keto acid dehydrogenase complex (see R01701+R02662+R07618); natural substrates, multi-step reaction
   ids: KEGG R01210; MetaCyc 1.2.1.25-RXN; SABIO-RK 1443; BRENDA BR36775
9. 3-hydroxy-2-methylpropanoyl-CoA + H2O = CoA + 3-hydroxy-2-methylpropanoate
   enzyme: 3-hydroxyisobutyryl-CoA hydrolase (EC 3.1.2.4) [Homo sapiens HIBCH; Mus musculus Hibch; Saccharomyces cerevisiae S288C EHD3; Arabidopsis thaliana CHY1, At2g30650, At2g30660]
   note: natural substrates
   ids: KEGG R03352; MetaCyc RXN-13721; SABIO-RK 3159; BRENDA BR11729
10. 3-hydroxy-2-methylpropanoate + NAD+ = 2-methyl-3-oxopropanoate + NADH + H+
   enzyme: 3-hydroxyisobutyrate dehydrogenase (EC 1.1.1.31) [Homo sapiens HIBADH; Mus musculus Hibadh; Arabidopsis thaliana At4g29120, At1g71170, At1g71180, At4g20930]; 3-hydroxypropionate dehydrogenase (EC 1.1.1.59)
   note: natural substrates
   ids: KEGG R02047; SABIO-RK 2065; BRENDA BR29294
11. 2-methyl-3-oxopropanoate + CoA + H2O + NAD+ = propanoyl-CoA + HCO3- + NADH
   enzyme: methylmalonate-semialdehyde dehydrogenase (CoA-acylating) (EC 1.2.1.27) [Homo sapiens ALDH6A1; Mus musculus Aldh6a1; Arabidopsis thaliana ALDH6B2; Bacillus subtilis subsp. subtilis str. 168 iolA]
   note: natural substrates
   ids: MetaCyc 1.2.1.27-RXN; BRENDA BR36776
Gene names in square brackets are Swiss-Prot proteins with that EC number.